# 26-Hydroxybrassinolide
KEGG compound C19874

[Properties]
Formula: C28H48O7
Exact mass: 496.3400
Mol weight: 496.68

[Reactions]
Brassinolide <=> 26-Hydroxybrassinolide (R09762, EC 1.14.-.-)

[Pathways]
Brassinosteroid biosynthesis (map00905)
Biosynthesis of secondary metabolites (map01110)

[Classification]
Lipids > ST  Sterol lipids > ST01 Sterols > ST0114 Brassinolides and derivatives

[Cross-references]
PubChem: 135626340
ChEBI: 133461
